The PPP and the predominant pathway for R5P synthesis ()
Partial 13C isotopic enrichment of nucleoside monophosphates: useful reporters for NMR structural studies. Anita I. Kishore, et al. Nucleic Acids Res. 2005;33(18):e164-e164. PMC1270954, F6

Possible Homo sapiens genes, matched automatically to the figure's text: C2
